MIR1244-1 (Homo sapiens): relations recorded in Comparative Toxicogenomics Database

MIR1244-1 is affected by bisphenol A [PMID 30903817]; decabromodiphenyl ether [PMID 34166751]; hydrogen peroxide [PMID 26339600]; sodium arsenite [PMID 28972549].